Antineoplastic Agents, Immunological
Sus scrofa, Comparative Toxicogenomics Database, MeSH D000074322

Antineoplastic Agents, Immunological results in decreased expression of protein:
- GJA1, TNNT2 (PMID 32877659)

Effects on cell and tissue processes:
- Antineoplastic Agents, Immunological results in increased negative regulation of cardiac muscle contraction, in Heart (PMID 32877659)
- Antineoplastic Agents, Immunological results in increased negative regulation of metabolic process, in Heart (PMID 32877659)
- Antineoplastic Agents, Immunological results in decreased voltage-gated calcium channel activity involved in regulation of cytosolic calcium levels, in Heart (PMID 32877659)
